Schematic Illustrates a Model of miR372 Promotes Liver Cancer Cell Growth by Upregulating erbB-2 through Enhancing YB-1 via Targeting for PTENmiR372 accelerates malignant progression of liver cancer cells in vitro and in vivo
miR372 Promotes Progression of Liver Cancer Cells by Upregulating erbB-2 through Enhancement of YB-1. Zhuojia Lin, et al. Mol Ther Nucleic Acids. 2018 Jun 1;11:494-507. PMC5992473, Figure 9

The Schematic Illustrates a Model of miR372 Promotes Liver Cancer Cell Growth by Upregulating erbB-2 through Enhancing YB-1 via Targeting for PTENmiR372 accelerates malignant progression of liver cancer cells in vitro and in vivo. Mechanistically, miR372 enhances expression of YB-1 and consequently promotes phosphorylation of YB-1 via HULC looping dependent on ERK1/2 and PTEN. Moreover, miR372 inhibits the degradation of β-catenin dependent on phosphorylation of YB-1 and then enhances the expression and activity PKM2 by β-catenin-LEF/TCF4 pathway. Furthermore, the loading of LEF/TCF4 on PKM2 promoter region is significantly increased in miR372-overexpressed liver cancer cells. Ultimately, miR372 promotes the expression of erbB-2 through PKM2-pH3T11-H3K9Ac pathway.

Possible Homo sapiens genes, matched automatically to the figure's text: MIR372, PTEN, CTCF, HULC, ERBB2, CTNNB1, CDK2, TCF4
